Pathway figure: Proposed mechanisms involved in the anti-fibrotic activity of ellagic acid
Paper: Selective phytochemicals targeting pancreatic stellate cells as new anti-fibrotic agents for chronic pancreatitis and pancreatic cancer. Puvanesswaray Ramakrishnan, et al. Acta Pharm Sin B. 2020 Mar;10(3):399-413. PMC7049637, F4
Possible Homo sapiens genes, matched automatically to the figure's text: MAPK14, MAPK3, MAPK8, MAPK11, MAPK13, MAPK12, MAPK1, MAPK9, MAPK10, MAK, NFKB1, NFKB2, REL, RELA, RELB

Caption: Proposed mechanisms involved in the anti-fibrotic activity of ellagic acid. Ellagic acid can reduce the myeloperoxidase activity and collagen content. Moreover, it attenuates the expression of TGF-β1 as well as modulates its downstream signaling pathway. The amount of α-SMA and macrophages monocytes (ED)-positive cells is decreased after treating with ellagic acid, and it inhibits ROS production that is stimulated by TNF-β1 and PDGF. Other than these, ellagic acid can downregulate α-SMA and collagen genes (α1(I) procollagen and α1(III) procollagen). In PC cells, ellagic acid can decrease the NF-κB transcriptional activity and stimulate apoptosis and reduce cell proliferation.
